Complex: IKBKG-CHUK complex
Species: Homo sapiens
Database: CORUM
Description: The tetrameric oligomerization is not required for binding of IKK-gamma to IKK-alpha or IKK-beta.
Functions: canonical NF-kappaB signal transduction
Cell line: HeLa cells
Purification: anti tag coimmunoprecipitation
Reference: PMID 12612076

Subunits (2):
- CHUK (component of inhibitor of nuclear factor kappa B kinase complex): Inhibitor of nuclear factor kappa-B kinase subunit alpha
- IKBKG (inhibitor of nuclear factor kappa B kinase regulatory subunit gamma): NF-kappa-B essential modulator; 4 copies
